Organism: Mus musculus
Source: PhosphoSitePlus regulatory sites

Modified sites with a known effect (1):
- S367 phosphorylation: PPYQRRGsLQLWQFL | process: transcription, induced | note: induced Cxcl5 and Cxcl12 transcription | PMID 33219327

Protein: Etv5 (ets variant 5)
Protein type: DNA-binding; Transcription factor
UniProt: Q9CXC9
